Fatty acid elongation in Caenorhabditis elegans
Subsystem of Yilmaz2016 - Genome scale metabolic model - Caenorhabditis elegans (iCEL1273) (BioModels MODEL1604210000), a genome-scale metabolic model of Caenorhabditis elegans. It holds 30 reactions and 22 genes.

1. (S)-3-Hydroxyhexadecanoyl-CoA:NAD+ oxidoreductase (RM04737)
   3-Oxohexadecanoyl-CoA + H+ + Nicotinamide adenine dinucleotide - reduced <=> (S)-3-Hydroxyhexadecanoyl-CoA + Nicotinamide adenine dinucleotide  (mitochondria)
   Genes: (B0272.3 or F54C8.1 or ech-8) or (ech-1.2 [T08B2.7] or ech-1.1 [ech-1])

2. (S)-3-Hydroxyhexadecanoyl-CoA hydro-lyase (RM04738)
   (S)-3-Hydroxyhexadecanoyl-CoA <=> H2O + trans-Hexadec-2-enoyl-CoA  (mitochondria)
   Genes: (ech-6 or ech-7) or (ech-1.2 [T08B2.7] or ech-1.1 [ech-1]) or ech-3

3. hexadecanoyl-CoA:NADP+ trans-2-oxidoreductase (RM01278)
   H+ + trans-Hexadec-2-enoyl-CoA + Nicotinamide adenine dinucleotide phosphate - reduced => Nicotinamide adenine dinucleotide phosphate + Palmitoyl-CoA (n-C16:0CoA)  (mitochondria)
   Genes: mecr-1 or mecr-2 [Y48A6B.9]

4. myristoyl-CoA:acetylCoA C-myristoyltransferase (RM03991)
   3-Oxohexadecanoyl-CoA + Coenzyme A <=> Acetyl-CoA + Tetradecanoyl-CoA (n-C14:0CoA)  (mitochondria)
   Genes: hadb-1 [B0303.3] or acaa-2 [F53A2.7]

5. Lauroyl-CoA:acetyl-CoA C-acyltransferase (RM03858)
   3-Oxotetradecanoyl-CoA + Coenzyme A <=> Acetyl-CoA + Dodecanoyl-CoA (n-C12:0CoA)  (mitochondria)
   Genes: hadb-1 [B0303.3] or acaa-2 [F53A2.7]

6. Decanoyl-CoA:acetyl-CoA C-acyltransferase (RM04742)
   3-Oxododecanoyl-CoA + Coenzyme A <=> Acetyl-CoA + Decanoyl-CoA (n-C10:0CoA)  (mitochondria)
   Genes: hadb-1 [B0303.3] or acaa-2 [F53A2.7]

7. Octanoyl-CoA:acetyl-CoA C-acyltransferase (RM03778)
   3-Oxodecanoyl-CoA + Coenzyme A <=> Acetyl-CoA + Octanoyl-CoA (n-C8:0CoA)  (mitochondria)
   Genes: hadb-1 [B0303.3] or acaa-2 [F53A2.7]

8. Hexanoyl-CoA:acetyl-CoA C-acyltransferase (RM04747)
   3-Oxooctanoyl-CoA + Coenzyme A <=> Acetyl-CoA + Hexanoyl-CoA (n-C6:0CoA)  (mitochondria)
   Genes: hadb-1 [B0303.3] or acaa-2 [F53A2.7]

9. butanoyl-CoA:acetyl-CoA C-butanoyltransferase (RM01177)
   3-Oxohexanoyl-CoA + Coenzyme A <=> Acetyl-CoA + Butanoyl-CoA  (mitochondria)
   Genes: (hadb-1 [B0303.3] or acaa-2 [F53A2.7]) or (T02G5.4 or T02G5.7 or kat-1)

10. (S)-3-Hydroxytetradecanoyl-CoA:NAD+ oxidoreductase (RM04739)
   3-Oxotetradecanoyl-CoA + H+ + Nicotinamide adenine dinucleotide - reduced <=> (S)-3-Hydroxytetradecanoyl-CoA + Nicotinamide adenine dinucleotide  (mitochondria)
   Genes: (B0272.3 or F54C8.1 or ech-8 or ech-9 or hacd-1) or (ech-1.2 [T08B2.7] or ech-1.1 [ech-1])

11. (S)-3-Hydroxytetradecanoyl-CoA hydro-lyase (RM04740)
   (S)-3-Hydroxytetradecanoyl-CoA <=> H2O + trans-Tetradec-2-enoyl-CoA  (mitochondria)
   Genes: (ech-6 or ech-7) or (ech-1.2 [T08B2.7] or ech-1.1 [ech-1]) or ech-3

12. trans-Tetradec-2-enoyl-CoA reductase (RM03989)
   H+ + Nicotinamide adenine dinucleotide phosphate - reduced + trans-Tetradec-2-enoyl-CoA => Nicotinamide adenine dinucleotide phosphate + Tetradecanoyl-CoA (n-C14:0CoA)  (mitochondria)
   Genes: mecr-1 or mecr-2 [Y48A6B.9]

13. (S)-3-hydroxydodecanoyl-CoA:NAD+ oxidoreductase (RM04741)
   3-Oxododecanoyl-CoA + H+ + Nicotinamide adenine dinucleotide - reduced <=> (S)-3-Hydroxydodecanoyl-CoA + Nicotinamide adenine dinucleotide  (mitochondria)
   Genes: (B0272.3 or F54C8.1 or ech-8 or ech-9 or hacd-1) or (ech-1.2 [T08B2.7] or ech-1.1 [ech-1])

14. (S)-3-Hydroxydodecanoyl-CoA hydro-lyase (RM04170)
   (S)-3-Hydroxydodecanoyl-CoA <=> trans-Dodec-2-enoyl-CoA + H2O  (mitochondria)
   Genes: (ech-6 or ech-7) or (ech-1.2 [T08B2.7] or ech-1.1 [ech-1]) or ech-3

15. trans-Dodec-2-enoyl-CoA reductase (RM03856)
   trans-Dodec-2-enoyl-CoA + H+ + Nicotinamide adenine dinucleotide phosphate - reduced => Dodecanoyl-CoA (n-C12:0CoA) + Nicotinamide adenine dinucleotide phosphate  (mitochondria)
   Genes: mecr-1 or mecr-2 [Y48A6B.9]

16. (S)-hydroxydecanoyl-CoA:NAD+ oxidoreductase (RM04743)
   3-Oxodecanoyl-CoA + H+ + Nicotinamide adenine dinucleotide - reduced <=> (S)-3-Hydroxydecanoyl-CoA + Nicotinamide adenine dinucleotide  (mitochondria)
   Genes: (B0272.3 or F54C8.1 or ech-8 or ech-9 or hacd-1) or (ech-1.2 [T08B2.7] or ech-1.1 [ech-1])

17. (S)-Hydroxydecanoyl-CoA hydro-lyase (RM04744)
   (S)-3-Hydroxydecanoyl-CoA <=> trans-Dec-2-enoyl-CoA + H2O  (mitochondria)
   Genes: (ech-6 or ech-7) or (ech-1.2 [T08B2.7] or ech-1.1 [ech-1]) or ech-3

18. trans-Dec-2-enoyl-CoA reductase (RM04753)
   trans-Dec-2-enoyl-CoA + H+ + Nicotinamide adenine dinucleotide phosphate - reduced => Decanoyl-CoA (n-C10:0CoA) + Nicotinamide adenine dinucleotide phosphate  (mitochondria)
   Genes: mecr-1 or mecr-2 [Y48A6B.9]

19. (S)-hydroxyoctanoyl-CoA:NAD+ oxidoreductase (RM04745)
   3-Oxooctanoyl-CoA + H+ + Nicotinamide adenine dinucleotide - reduced <=> (S)-3-Hydroxyoctanoyl-CoA + Nicotinamide adenine dinucleotide  (mitochondria)
   Genes: (B0272.3 or F54C8.1 or ech-8 or ech-9 or hacd-1) or (ech-1.2 [T08B2.7] or ech-1.1 [ech-1])

20. (S)-Hydroxyoctanoyl-CoA hydro-lyase (RM04746)
   (S)-3-Hydroxyoctanoyl-CoA <=> H2O + trans-Oct-2-enoyl-CoA  (mitochondria)
   Genes: (ech-6 or ech-7) or (ech-1.2 [T08B2.7] or ech-1.1 [ech-1]) or ech-3

21. trans-Oct-2-enoyl-CoA reductase (RM03776)
   H+ + Nicotinamide adenine dinucleotide phosphate - reduced + trans-Oct-2-enoyl-CoA => Nicotinamide adenine dinucleotide phosphate + Octanoyl-CoA (n-C8:0CoA)  (mitochondria)
   Genes: mecr-1 or mecr-2 [Y48A6B.9]

22. (S)-hydroxyhexanoyl-CoA:NAD+ oxidoreductase (RM04748)
   3-Oxohexanoyl-CoA + H+ + Nicotinamide adenine dinucleotide - reduced <=> (S)-3-Hydroxyhexanoyl-CoA + Nicotinamide adenine dinucleotide  (mitochondria)
   Genes: (B0272.3 or F54C8.1 or ech-8 or ech-9 or hacd-1) or (ech-1.2 [T08B2.7] or ech-1.1 [ech-1])

23. (S)-Hydroxyhexanoyl-CoA hydro-lyase (RM04749)
   (S)-3-Hydroxyhexanoyl-CoA <=> H2O + trans-Hex-2-enoyl-CoA  (mitochondria)
   Genes: (ech-6 or ech-7) or (ech-1.2 [T08B2.7] or ech-1.1 [ech-1]) or ech-3

24. trans-Hex-2-enoyl-CoA reductase (RM06985)
   H+ + trans-Hex-2-enoyl-CoA + Nicotinamide adenine dinucleotide phosphate - reduced => Hexanoyl-CoA (n-C6:0CoA) + Nicotinamide adenine dinucleotide phosphate  (mitochondria)
   Genes: mecr-1 or mecr-2 [Y48A6B.9]

25. very-long-chain 3-oxoacyl-CoA synthase (RC07758)
   Malonyl-CoA + Palmitoyl-CoA (n-C16:0CoA) + H+ => 3-Oxooctadecanoyl-CoA + Coenzyme A + CO2  (cytosol)
   Genes: elo-1

26. very-long-chain 3-oxoacyl-CoA reductase (RC07759)
   3-Oxooctadecanoyl-CoA + Nicotinamide adenine dinucleotide phosphate - reduced + H+ <=> (S)-3-Hydroxyoctadecanoyl-CoA + Nicotinamide adenine dinucleotide phosphate  (cytosol)
   Genes: let-767

27. 3-hydroxyacyl-CoA dehydratase 2 (RC07760)
   (S)-3-Hydroxyoctadecanoyl-CoA <=> H2O + trans-Octadec-2-enoyl-CoA  (cytosol)
   Genes: hpo-8

28. very-long-chain enoyl-CoA reductase (RC07761)
   trans-Octadec-2-enoyl-CoA + Nicotinamide adenine dinucleotide phosphate - reduced + H+ => Stearoyl-CoA (n-C18:0CoA) + Nicotinamide adenine dinucleotide phosphate  (cytosol)
   Genes: art-1

29. merged fatty acid elongation (C18 to C24) (RCC0124)
   9 H+ + 3 Malonyl-CoA + 6 Nicotinamide adenine dinucleotide phosphate - reduced + Stearoyl-CoA (n-C18:0CoA) => 3 CO2 + 3 Coenzyme A + 3 H2O + 6 Nicotinamide adenine dinucleotide phosphate + Fatty acyl (C24:0) coa  (cytosol)
   Genes: elo-1 and let-767 and hpo-8 and art-1

30. Palmitoyl-CoA hydrolase (RC01274)
   H2O + Palmitoyl-CoA (n-C16:0CoA) => Coenzyme A + H+ + Hexadecanoate (n-C16:0)  (cytosol)
   Genes: ppt-1